COL16A1: innate immunity interactions
Curated in InnateDB. Organism: Homo sapiens.

EGR1 interacts with COL16A1 (physical association; COL16A1 dna). chromatin immunoprecipitation assay, lymphocyte, chronic myeloid leukemia cell line, PMID 20690147